A biochemical reaction

## Equation
Nitroalkane + H2O + Oxygen <=> Ketone + Nitrite + Hydrogen peroxide

## Compounds
H2O (C00001, H2O)
Oxygen (C00007, O2)
Hydrogen peroxide (C00027, H2O2)
Nitrite (C00088, HNO2)
Ketone (C01450, COR2)
Nitroalkane (C06058, NO2R)

## Substrate-product pairs
Oxygen / Hydrogen peroxide (RC02755)
Nitrite / Nitroalkane (RC03154)

## Pathways
Nitrogen metabolism (map00910)
Metabolic pathways (map01100)

The reaction described above: nitroalkane:oxygen oxidoreductase
KEGG reaction R10389

## Enzymes
nitroalkane oxidase (EC 1.7.3.1)

## Orthologs
nitroalkane oxidase (NAO, K19823)

## Comment
general reaction

## Cross-references
RHEA: 26493
